# PCDHB8
Organism: Homo sapiens
Protein name: Protocadherin beta-8

Ligands in cell-cell communication lists:
1. PCDHB8 (Protocadherin beta-8): listed by CellChatDB v2; PCDH signalling; cell-cell contact; PMID 35253643, 32694982